Thermodynamics of the reactions of phosphoserine transaminase (EC 2.6.1.52), NIST TECRDB

3-phosphonooxypyruvate(aq) + L-glutamate(aq) = 2-oxoglutarate(aq) + O-phospho-L-serine(aq)
  Merrill D.K.; McAlexander J.C.; Guynn R.W.; Arch. Biochem. Biophys.; 212 717 (1981). Method: enzymatic assay and spectrophotometry. Buffer: phosphate (0.025 mol dm-3).
  - K' 85.4, T 311.15 K, pH 6.81, I 0.25 M, rating A
  - K' 78, T 311.15 K, pH 6.83, I 0.25 M, rating A
  - K' 82.6, T 311.15 K, pH 6.92, I 0.25 M, rating A
  - K' 98.8, T 311.15 K, pH 6.94, I 0.25 M, rating A
  - K' 93.9, T 311.15 K, pH 6.94, I 0.25 M, rating A
  - K' 83.7, T 311.15 K, pH 6.94, I 0.25 M, rating A
  - K' 81.8, T 311.15 K, pH 6.96, I 0.25 M, rating A
  - K' 85, T 311.15 K, pH 6.98, I 0.25 M, rating A
  - K' 89.5, T 311.15 K, pH 7, I 0.25 M, rating A
  - K' 81.5, T 311.15 K, pH 7.01, I 0.25 M, rating A
  - K' 93, T 311.15 K, pH 7.02, I 0.25 M, rating A
  - K' 99.5, T 311.15 K, pH 7.03, I 0.25 M, rating A
  - K' 88.4, T 311.15 K, pH 7.15, I 0.25 M, rating A
  - K' 96.4, T 311.15 K, pH 7.19, I 0.25 M, rating A
  - K' 92.2, T 311.15 K, pH 7.22, I 0.25 M, rating A
  - K' 96.2, T 311.15 K, pH 7.23, I 0.25 M, rating A
  - K' 86.1, T 311.15 K, pH 7.51, I 0.25 M, rating A
  - K' 95.1, T 311.15 K, pH 7, pMg 2.88, I 0.25 M, rating A
  - K' 80.6, T 311.15 K, pH 7, pMg 2.69, I 0.25 M, rating A
  - K' 91.6, T 311.15 K, pH 7, pMg 2.58, I 0.25 M, rating A
  - K' 88.9, T 311.15 K, pH 7, pMg 2.57, I 0.25 M, rating A
  - K' 83.6, T 311.15 K, pH 7, pMg 2.39, I 0.25 M, rating A
  - K' 76.9, T 311.15 K, pH 7, pMg 2.28, I 0.25 M, rating A
  - K' 84.8, T 311.15 K, pH 7, pMg 2.25, I 0.25 M, rating A
  - K' 73.5, T 311.15 K, pH 7, pMg 1.95, I 0.25 M, rating A
  - K' 73, T 311.15 K, pH 7, pMg 1.96, I 0.25 M, rating A
  - K' 103, T 311.15 K, pH 7, I 0.07 M, rating A
  - K' 112, T 311.15 K, pH 7, I 0.07 M, rating A
  - K' 69.5, T 311.15 K, pH 7, I 0.5 M, rating A
  - K' 84.7, T 311.15 K, pH 7, I 0.5 M, rating A
  - K' 67.9, T 311.15 K, pH 7, I 0.75 M, rating A
  - K' 68, T 311.15 K, pH 7, I 0.75 M, rating A
  - K' 88.1, T 311.15 K, pH 6.98, I 0.25 M, rating A
  - K' 79.6, T 311.15 K, pH 7, pMg 2.69, I 0.25 M, rating A
  - K' 86.1, T 311.15 K, pH 7, pMg 2.26, I 0.25 M, rating A
  - K' 64, T 311.15 K, pH 7, I 0.75 M, rating A
  - K' 100, T 311.15 K, pH 6.92, I 0.25 M, rating A
  - K' 101, T 311.15 K, pH 6.98, I 0.25 M, rating A
  - K' 89.6, T 311.15 K, pH 7.15, I 0.25 M, rating A
  - K' 88.6, T 311.15 K, pH 7.53, I 0.25 M, rating A
  - K' 88.6, T 311.15 K, pH 7, pMg 2.39, I 0.25 M, rating A
  - K' 101, T 311.15 K, pH 7, I 0.07 M, rating A
  - K' 73.9, T 311.15 K, pH 7, I 0.5 M, rating A
  - K' 65.5, T 311.15 K, pH 7, I 0.75 M, rating A
  - K' 93.6, T 311.15 K, pH 7.17, I 0.25 M, rating A
  - K' 93.4, T 311.15 K, pH 7, pMg 2.88, I 0.25 M, rating A
  - K' 74.9, T 311.15 K, pH 7, pMg 2.27, I 0.25 M, rating A
  - K' 110, T 311.15 K, pH 7, I 0.07 M, rating A
  - K' 90.7, T 311.15 K, pH 6.94, I 0.25 M, rating A
  - K' 84.4, T 311.15 K, pH 7.01, I 0.25 M, rating A
  - K' 74.6, T 311.15 K, pH 7, I 0.5 M, rating A
  - K' 87.7, T 311.15 K, pH 6.91, I 0.25 M, rating A
3-phosphonooxypyruvate(aq) + L-glutamate(aq) = 2-oxoglutarate(aq) + O-phospho-L-serine(aq)
  Hirsch H.; Greenberg D.M.; J. Biol. Chem.; 242 2283 (1967). Method: spectrophotometry and radioactivity. Buffer: Tris + HCl.
  - K' 0.15, T 298.15 K, pH 8.2, rating D
O-phospho-L-serine(aq) + 2-oxoglutarate(aq) = 3-phosphonooxypyruvate(aq) + L-glutamate(aq)
  99BAS/MAR Method: spectrophotometry.
  - K' 0.025, T 305 K, pH 7.8, rating C